L-arginine biosynthesis in Nocardia farcinica (strain IFM 10152)

Class: Amino-acid biosynthesis

Regulator: Arginine repressor, gene argR (NFA_19410), UniProt Q5YYF4
  Location: Cytoplasm
  Function: Regulates arginine biosynthesis genes.

Sub-pathway: L-arginine from L-ornithine and carbamoyl phosphate
Step 2 of 3: Argininosuccinate synthase, gene argG (NFA_19620), UniProt Q5YYD3, EC 6.3.4.5
  L-citrulline + L-aspartate + ATP = 2-(N(omega)-L-arginino)succinate + AMP + diphosphate + H(+) [RHEA:10932]
  Location: Cytoplasm
  Evidence for the pathway: by sequence model
Step 3 of 3: Argininosuccinate lyase, gene argH (NFA_19630), UniProt Q5YYD2, EC 4.3.2.1
  2-(N(omega)-L-arginino)succinate = fumarate + L-arginine [RHEA:24020]
  Location: Cytoplasm
  Evidence for the pathway: by sequence model

Sub-pathway: L-ornithine and N-acetyl-L-glutamate from L-glutamate and N(2)-acetyl-L-ornithine (cyclic)
Step 1 of 1: Arginine biosynthesis bifunctional protein ArgJ, gene argJ (NFA_19370), UniProt Q5YYF8, EC 2.3.1.35, 2.3.1.1
  N(2)-acetyl-L-ornithine + L-glutamate = N-acetyl-L-glutamate + L-ornithine [RHEA:15349]
  L-glutamate + acetyl-CoA = N-acetyl-L-glutamate + CoA + H(+) [RHEA:24292]
  Location: Cytoplasm
  Function: Catalyzes two activities which are involved in the cyclic version of arginine biosynthesis: the synthesis of N-acetylglutamate from glutamate and acetyl-CoA as the acetyl donor, and of ornithine by transacetylation between N(2)-acetylornithine and glutamate.
  Evidence for the pathway: by sequence model

Sub-pathway: N(2)-acetyl-L-ornithine from L-glutamate
Step 1 of 4: Arginine biosynthesis bifunctional protein ArgJ, gene argJ (NFA_19370), UniProt Q5YYF8, EC 2.3.1.35, 2.3.1.1
  N(2)-acetyl-L-ornithine + L-glutamate = N-acetyl-L-glutamate + L-ornithine [RHEA:15349]
  L-glutamate + acetyl-CoA = N-acetyl-L-glutamate + CoA + H(+) [RHEA:24292]
  Location: Cytoplasm
  Function: Catalyzes two activities which are involved in the cyclic version of arginine biosynthesis: the synthesis of N-acetylglutamate from glutamate and acetyl-CoA as the acetyl donor, and of ornithine by transacetylation between N(2)-acetylornithine and glutamate.
  Evidence for the pathway: by sequence model
Step 2 of 4: Acetylglutamate kinase, gene argB (NFA_19380), UniProt Q5YYF7, EC 2.7.2.8
  N-acetyl-L-glutamate + ATP = N-acetyl-L-glutamyl 5-phosphate + ADP [RHEA:14629]
  Location: Cytoplasm
  Function: Catalyzes the ATP-dependent phosphorylation of N-acetyl-L-glutamate.
  Evidence for the pathway: by sequence model
